Curated chemical-gene interactions, Comparative Toxicogenomics Database
Organism: Rattus norvegicus

Interactions in context:
- the compound binds to and results in increased activity of HRH3 protein (PMID 12706455)

Compound: Methylhistamines (MeSH D008761)
